MNXR133844: UDP-N-acetylmuramoyl-tripeptide--D-alanyl-D-alanine ligase

Reaction: UDP-N-acetyl-alpha-D-muramoyl-L-alanyl-gamma-D-glutamyl-meso-2,6-diaminopimelate (MNXM1446) + D-Alanyl-D-2-hydroxybutanoate (MNXM163789) + ATP (MNXM3) = UDP-N-acetylmuramoyl-L-alanyl-D-glutamyl-6-carboxy-L-lysyl-D-alanyl- D-2-hydroxybutanoate (MNXM169370) + ADP (MNXM40333) + phosphate (MNXM9)
Not balanced or not checked.
EC numbers: 6.3.2.10 (UDP-N-acetylmuramoyl-tripeptide--D-alanyl-D-alanine ligase)

The same reaction in each source database:
- SABIO-RK 9615: ATP + UDP-N-acetylmuramoyl-L-alanyl-D-gamma-glutamyl-meso-2,6- diaminopimelate + D-Alanyl-D-2-hydroxybutanoate = ADP + Phosphate + UDP-N-acetylmuramoyl-L-alanyl-D-glutamyl-6-carboxy-L-lysyl-D-alanyl- D-2-hydroxybutanoate
